BSX (brain specific homeobox)
Homo sapiens, CollecTRI

Content: signed transcription factor to target gene interactions collected from curated and text-mined resources

Targets with no sign in the literature, counted as activated by default (4):
- APP (amyloid beta precursor protein): ExTRI; PMID 23671185
- NPY (neuropeptide Y): GEREDB; PMID 17550780
- AGRP (agouti related neuropeptide): GEREDB; PMID 17550780
- MT-ATP6 (mitochondrially encoded ATP synthase 6): ExTRI; PMID 23671185
